iSB619: Histidine Metabolism
Organism: Staphylococcus aureus subsp. aureus N315
3 reactions and 2 genes.

reaction | equation | compartment | EC | gene rule | PMID
Histidinol-phosphatase | H2O + L-Histidinol phosphate → L-Histidinol + Phosphate | cytosol | 3.1.3.15 | - | -
Histidinol dehydrogenase | H2O + L-Histidinol + 2 NAD+ → 3 H+ + L-Histidine + 2 NADH | cytosol | 1.1.1.23 | SA_RS14140 | -
Phosphoribosyl-ATP pyrophosphatase | H2O + 1-(5-Phosphoribosyl)-ATP → H+ + Diphosphate + 1-(5-Phosphoribosyl)-AMP | cytosol | 3.6.1.31 | SA_RS14110 | -

Genes: SA_RS14140, SA_RS14110